Organism: Drosophila melanogaster

Ligands in cell-cell communication lists:
- jeb: listed by FlyPhoneDB, FlyPhoneDB2; other; high rank; annotation
- BthD (Selenoprotein BthD): listed by FlyPhoneDB2; other; low rank; prediction
- CG7432: listed by FlyPhoneDB2; other; moderate rank; prediction
- N (Neurogenic locus Notch protein): listed by FlyPhoneDB2; other; moderate rank; prediction
- lbk: listed by FlyPhoneDB2; other; moderate rank; prediction

Receptor: Alk